ZSCAN10 (Homo sapiens): relations recorded in Comparative Toxicogenomics Database
This database curates links between chemicals and genes. Its gene-to-gene pairs are inferred by rule, often only because both genes are linked to the same chemical, so the cited papers may not show a direct effect.

ZSCAN10 has its expression controlled by NOG [PMID 27188386].
ZSCAN10 is affected by 17beta-estradiol [PMID 20823114]; Aflatoxin B2 alpha [PMID 30157460]; Arsenic [PMID 25304211]; Resveratrol [PMID 23557933]; aristolochic acid A [PMID 33212167]; benzo[a]pyrene [PMID 27901495]; bucladesine [PMID 20823114]; dorsomorphin [PMID 27188386]; entinostat [PMID 26272509, 27188386]; medroxyprogesterone acetate [PMID 20823114]; phenylmercury acetate [PMID 26272509, 27188386]; valproic acid [PMID 25979313, 29154799].